Source: MetaCyc pathway diagram

Processes:
1. xylitol + NADP+ <=> H+ + L-xylulose + NADPH
   catalysed by: L-xylulose reductase; LxrA (inhibited by NADPH, NADP+, L-xylulose); dicarbonyl reductase / L-xylulose reductase
2. H+ + NADH + L-xylulose <=> L-arabinitol + NAD+
   catalysed by: D-galactitol dehydrogenase / L-arabinitol 4-dehydrogenase; EltD; LadA
3. L-arabinitol + NADP+ <=> H+ + L-arabinopyranose + NADPH
   catalysed by: aldose reductase; LarA

Pathway name: L-arabinose degradation II

Identifier: PWY-5515
